RHEA:70731: 4-aminobutanoate(out) + chloride(out) + 3 Na(+)(out) = 4-aminobutanoate(in) + chloride(in) + 3 Na(+)(in)

Left side:
- 4-aminobutanoate [γ-aminobutyric acid zwitterion] (outside): CHEBI:59888; formula C4H9NO2, charge 0; SMILES [NH3+]CCCC(=O)[O-]
- chloride (outside): CHEBI:17996; formula Cl, charge -1; SMILES [Cl-]
- 3 x Na(+) [sodium(1+)] (outside): CHEBI:29101; formula Na, charge 1; SMILES [Na+]
Right side:
- 4-aminobutanoate [γ-aminobutyric acid zwitterion] (inside): CHEBI:59888; formula C4H9NO2, charge 0; SMILES [NH3+]CCCC(=O)[O-]
- chloride (inside): CHEBI:17996; formula Cl, charge -1; SMILES [Cl-]
- 3 x Na(+) [sodium(1+)] (inside): CHEBI:29101; formula Na, charge 1; SMILES [Na+]
Reaction SMILES (left to right): [NH3+]CCCC(=O)[O-].[Cl-].[Na+].[Na+].[Na+]>>[NH3+]CCCC(=O)[O-].[Cl-].[Na+].[Na+].[Na+]
Status: approved, transport across a membrane, chemically balanced.
Gene Ontology function: GO:0005332 gamma-aminobutyric acid:sodium:chloride symporter activity

Enzymes curated in Swiss-Prot (5 proteins, 5 organisms):
- Canis lupus familiaris (Dog) (Canis familiaris): SLC6A12, Sodium- and chloride-dependent betaine transporter (P27799; physiological direction left-to-right; experimental; PMID:10358010, PMID:1370453)
- Homo sapiens (Human): SLC6A12, Sodium- and chloride-dependent betaine transporter (P48065; physiological direction left-to-right; experimental; PMID:7589472)
- Mus musculus (Mouse): Slc6a12, Sodium- and chloride-dependent betaine transporter (P31651; physiological direction left-to-right; by similarity)
- Oryctolagus cuniculus (Rabbit): SLC6A12, Sodium- and chloride-dependent betaine transporter (P48055; physiological direction left-to-right; by similarity)
- Rattus norvegicus (Rat): Slc6a12, Sodium- and chloride-dependent betaine transporter (P48056; physiological direction left-to-right; by similarity)

Literature: PMID:10358010
